Organism: Homo sapiens

Ligands in cell-cell communication lists:
B2M (Beta-2-microglobulin): listed by LIANA consensus

Receptor: HFE+TFRC